Reaction: octanoyl-CoA + 3 CO2 + 6 NADP(+) + 3 CoA + 3 H2O = acetyl-CoA + 3 malonyl-CoA + 9 H(+) + 6 NADPH
Mass and charge balanced.

The same reaction in each source database:
- BiGG: 3 CO2 CO2 + 3 Coenzyme A + 3 H2O H2O + 6 Nicotinamide adenine dinucleotide phosphate + Octanoyl-CoA (n-C8:0CoA) = Acetyl-CoA + 9 H+ + 3 Malonyl CoA C24H33N7O19P3S + 6 Nicotinamide adenine dinucleotide phosphate - reduced
- ModelSEED: 6 NADPH + Acetyl-CoA + 9 H+ + 3 Malonyl-CoA = 3 H2O + 6 NADP + 3 CoA + 3 CO2 + Octanoyl-CoA
- VMH: 9 h + 6 Nicotinamide adenine dinucleotide phosphate - reduced + Acetyl-CoA + 3 Malonyl-CoA => 3 Water + 6 Nicotinamide adenine dinucleotide phosphate + 3 Carbon dioxide + 3 Coenzyme A + Octanoyl-CoA (n-C8:0CoA)

Names: Fatty acyl CoA synthase n C80CoA lumped reaction; fatty acyl-CoA synthase (n-C8:0CoA), lumped reaction; FAS80COA_L; fatty-acyl-CoA synthase system
EC numbers: 2.3.1.86 (fatty-acyl-CoA synthase system)
Source identifiers: BiGG FAS80COA_L, ModelSEED rxn09421, VMH FAS80COA_L
MetaNetX MNXR191067
